# Thromboxanes

SwissLipids class SLM:000501317.
Parent class: Eicosanoid derivatives
ChEBI: CHEBI:62945
Lipid structures in the class: 2